Relations of Homo sapiens PPP1R37 in Comparative Toxicogenomics Database, through Pathway Commons

PPP1R37 is affected by Aflatoxin B2 alpha [PMID 30157460]; FR900359 [PMID 37730182]; N(alpha)-methyl-L-tryptophan [PMID 31054353]; aflatoxin B1 [PMID 30157460]; benzo[a]pyrene [PMID 30157460]; coumarin [PMID 35688186]; quercetin [PMID 35688186]; silicon dioxide [PMID 23806026]; sunitinib [PMID 31533062]; testosterone [PMID 33359661].